urate biosynthesis/inosine 5'-phosphate degradation

Organism: Homo sapiens
Source: HumanCyc (Pathway Commons 12) PWY-5695

Steps in order:

(1) IMP + NAD+ + H2O → XMP + NADH + H+
Reaction: IMP + H2O + NAD+ => XMP + NADH + H+
Location: cytosol
Catalysed by: IMPD 1; inhibited by mizoribine 5'-monophosphate | inosine 5' monophosphate dehydrogenase 2 | IMPD 2 (EC 1.1.1.205)
Where:
  XMP = 5'-xanthylic acid
  IMPD 1 = complex of 4 IMPD 1 (IMPDH1)
  IMPD 2 = complex of 4 IMPD 2 (IMPDH2)
PMID: 7763314, 2902093
Leads to: step 2

(2) XMP + H2O → xanthosine + phosphate
Reaction: XMP + H2O => xanthosine + phosphate
Location: cytosol
Catalysed by: Pan2 protein | Cytosolic 5'-nucleotidase III-like protein (NT5C3B) | cN-II | Cytosolic purine 5'-nucleotidase (NT5C2) | 5'-NT (NT5E) (EC 3.1.3.5)
This enzyme was shown to use xanthosine-5-phosphate as a substrate, although at only 23% of the activity with IMP as substrate (PMID 2848805).
Where:
  cN-II = complex of 4 Cytosolic purine 5'-nucleotidase (NT5C2)
PMID: 2848805
Leads to: step 3

(3) xanthosine + phosphate → alpha-D-ribose-1-phosphate + xanthine
Reaction: xanthosine + phosphate <=> xanthine + alpha-D-ribose-1-phosphate
Location: cytosol
Catalysed by: PNP (EC 2.4.2.1)
At pH 5.7 the Km for xanthosine was 508 μM and at pH 6.5 the Km for xanthosine was 1600 μM. These values are significantly higher than the Km for guanosine of 91 μM at pH 5.7 and the Km for guanosine of 14 μM at pH 6.5 (PMID 12180982).
Where:
  PNP = complex of 2 purine nucleoside phosphorylase subunit (PNP)
PMID: 12180982
Leads to: step 4

(4) xanthine + NAD+ + H2O → urate + NADH + H+
Reaction: xanthine + H2O + NAD+ => NADH + H+ + urate
Location: cytosol
Catalysed by: XD (EC 1.17.1.4)
Where:
  urate = 7,9-dihydro-1H-purine-2,6,8(3H)-trione
  XD = complex of 2 XD (XDH)
PMID: 6094556

Members (8): IMPDH1, IMPDH2, NT5C2, NT5C3B, NT5E, PNP, XDH, inosine 5' monophosphate dehydrogenase 2